Receptor: SLAMF8
Organism: Homo sapiens
Protein name: SLAM family member 8

Ligands in cell-cell communication lists:
SLAMF8 (SLAM family member 8): listed by ConnectomeDB2025; inferred from the human pair; PMID 25799045